an acetyl-[acp domain within a fatty acid synthase] (cpd48569) in ModelSEED biochemistry

formula C16H28N3O9PR2S, charge 0; SMILES *[NH2+][C@@H](COP(=O)([O-])OCC(C)(C)[C@@H](O)C(=O)NCCC(=O)NCCSC(C)=O)C(*)=O

MetaCyc Acetyl-TYPE-I-FAS-ACP

Formed in:
- Acetyl-CoA + a holo-[acyl carrier protein] domain within a fatty acid synthase <=> CoA + an acetyl-[acp domain within a fatty acid synthase] (rxn57788)
Consumed in:
- H+ + Malonyl-CoA + an acetyl-[acp domain within a fatty acid synthase] <=> CoA + CO2 + an acetoacetyl-[acp domain within a fatty acid synthase] (rxn58073)